Target: PTH2R
Organism: Homo sapiens
Identifier: P49190
Protein name: Parathyroid hormone 2 receptor

Regulation collected from pathway and interaction resources:
1. PTH (Parathyroid hormone) activates PTH2R [CellChatDB, CellPhoneDB, CellTalkDB, Fantom5, HPMR, HPRD, ICELLNET, Ramilowski2015, SIGNOR, STRING, Wang, connectomeDB2020, iTALK; PMID 77975359482662, 7797535, 9482662, 948, 11861531]
2. PTH2 (Tuberoinfundibular peptide of 39 residues) activates PTH2R [CellChatDB, CellPhoneDB, CellTalkDB, EMBRACE, Fantom5, Guide2Pharma, HINT, HPMR, HPRD, Ramilowski2015, SIGNOR, connectomeDB2020, iTALK, scConnect; PMID 10854439, 11602681, 11861531, 34353904]
3. CALM1 (Calmodulin-1) acts on PTH2R [CellTalkDB, Fantom5, HPRD, iTALK; PMID 32196115, 15670850]
4. PTHLH (Parathyroid hormone-related protein) activates PTH2R [CellPhoneDB, CellTalkDB, Fantom5, Guide2Pharma, ICELLNET, Ramilowski2015, STRING, connectomeDB2020, iTALK, scConnect; PMID 8702701]
5. Signalling regulators without a cited paper, each activates PTH2R: TFIP11 [Wang]

Intercellular roles and location: cell surface, extracellular, plasma membrane, plasma membrane transmembrane, receptor, transmembrane